Pathway: LPS lipid A biosynthesis
Organism: Blochmanniella pennsylvanica (strain BPEN)

Class: Bacterial outer membrane biogenesis

Member: Bifunctional protein GlmU, gene glmU (BPEN_010), UniProt Q494C1, EC 2.7.7.23, 2.3.1.157
  alpha-D-glucosamine 1-phosphate + acetyl-CoA = N-acetyl-alpha-D-glucosamine 1-phosphate + CoA + H(+) [RHEA:13725]
  N-acetyl-alpha-D-glucosamine 1-phosphate + UTP + H(+) = UDP-N-acetyl-alpha-D-glucosamine + diphosphate [RHEA:13509]
  Cofactors: Mg(2+)
  Location: Cytoplasm
  Function: Catalyzes the last two sequential reactions in the de novo biosynthetic pathway for UDP-N-acetylglucosamine (UDP-GlcNAc). The C-terminal domain catalyzes the transfer of acetyl group from acetyl coenzyme A to glucosamine-1-phosphate (GlcN-1-P) to produce N-acetylglucosamine-1-phosphate (GlcNAc-1-P), which is converted into UDP-GlcNAc by the transfer of uridine 5-monophosphate (from uridine 5-triphosphate), a reaction catalyzed by the N-terminal domain.
  Evidence for the pathway: by sequence model
